FOSL2: innate immunity interactions
Curated in InnateDB. Organism: Homo sapiens.

- Complex of 3 interactors (physical association; IL5 dna). electrophoretic mobility supershift assay, T cell, acute lymphoblastic leukemia cell, PMID 12354764
- ELF1 interacts with FOSL2 (physical association). anti bait coimmunoprecipitation, T cell, peripheral blood mononuclear cell, PMID 7648395
- FOSL2 interacts with EGR1 (physical association; FOSL2 dna). chromatin immunoprecipitation assay, prostate cancer cell line, PMID 19032775
- FOSL2 physically interacts with IL11 (physical interaction). electrophoretic mobility supershift assay, alveolar cell, PMID 9488674
- NOS2 physically interacts with FOSL2 (physical interaction; NOS2 dna). electrophoretic mobility supershift assay, epithelial cell, lung cancer cell line, PMID 12788789
- STAT5A interacts with FOSL2 (physical association; FOSL2 dna). chromatin immunoprecipitation assay, T cell, peripheral blood mononuclear cell, PMID 24587342
- STAT5B interacts with FOSL2 (physical association; FOSL2 dna). chromatin immunoprecipitation assay, T cell, peripheral blood mononuclear cell, PMID 24587342